Organism: Clavibacter michiganensis subsp. michiganensis (strain NCPPB 382)

Sub-pathway: acetyl-CoA from acetate
Step 1 of 2: Acetate kinase, gene ackA (CMM_0896), UniProt A5CPD5, EC 2.7.2.1
  acetate + ATP = acetyl phosphate + ADP [RHEA:11352]
  Cofactors: Mg(2+), Mn(2+)
  Location: Cytoplasm
  Evidence for the pathway: by sequence model

Pathway: acetyl-CoA biosynthesis (metabolic intermediate biosynthesis) in Clavibacter michiganensis subsp. michiganensis (strain NCPPB 382).
